MNXR185648: reaction in the MetaNetX namespace

Reaction: H(+) (MNXM1) + 2 2,4-dibromophenol (MNXM34511) + 2 Reduced-ferredoxins (MNXM681091) + O2 (MNXM735438) = 2 Oxidized-ferredoxins (MNXM588581) + 2,4-dibromo-6-(2,4-dibromophenoxy)phenol (MNXM818697) + 2 H2O (WATER)
Mass and charge balanced.

The same reaction in each source database:
- ModelSEED rxn44293: O2 + H+ + 2 2,4-Dibromophenol + 2 Reduced-ferredoxins = 2 H2O + 2 Oxidized-ferredoxins + 2'-OH-BDE68
